Depletion, mtDNA
Key event 1482, AOP-Wiki

Level of organisation: Cellular
Upstream events: Inhibition of mitochondrial DNA polymerase gamma (Pol gamma)
Downstream events: Increase, Mitochondrial dysfunction

Part of:
- Inhibition of mitochondrial DNA polymerase gamma leading to kidney toxicity (AOP 256, as key event)